The Putative Dissolved Inorganic Carbon Concentrating Transporter (DIC-CT) Family (TC 9.A.2)
============================================================

Transporter Classification Database family. Class 9: Incompletely Characterized Transport Systems; subclass 9.A: Recognized transporters of unknown biochemical mechanism. 3 transport systems.

9.A.2.1.1  Putative dissolved inorganic carbon concentrating transporter, Tcr_0853/Tcr_0854 (DabBA), of 823 and 0 TMSs and 518 aas and 14 - 15 TMSs, respectively (Mangiapia et al. 2017). Tcr_0853 is an NADH-ubiquinone oxidoreductase chain 5 homologue similar to MpsA of Staphylococcus aureus. while Tcr_0854 is similar to MprB of S. aureus (Fan et al. 2023). It may be a Na+:HCO3-cotransporter.
Example: Tcr_0853/Tcr_0854 (DabAB or MpsAB) of Thiomicrospira crunogena
Substrates: hydrogencarbonate, carbonic acid, carbon dioxide
Proteins: dabB (Q31HC4) - Probable inorganic carbon transporter subunit DabB - Hydrogenovibrio crunogenus (strain DSM 25203 / XCL-2) (Thiomicrospira crunogena) - 15 TMS; dabA (Q31HC3) - Probable inorganic carbon transporter subunit DabA - Hydrogenovibrio crunogenus (strain DSM 25203 / XCL-2) (Thiomicrospira crunogena)

9.A.2.1.2  DabB2/DabA2 putative CO2 concentrating transporter, where DabB2 is a possible inorganic ion (H+ or Na+) transporter, homologous to integral membrane NADH dehydrogenase subunits, while DabA2 is homologous to carbonic anhydrases. Bacterial autotrophs often rely on CO2 concentrating mechanisms (CCMs) to assimilate carbon. Desmarais et al. 2019 performed a genome-wide barcoded transposon screen to identify essential and CCM-related genes in the γ-proteobacterium Halothiobacillus neapolitanus. Screening revealed that the CCM comprises at least 17 and probably no more than 25 genes, most of which are encoded in 3 operons. Two of these operons (DAB1 and DAB2) contain a two-gene locus that encodes a domain of unknown function (Pfam: PF10070) and a putative cation transporter (Pfam: PF00361). Physiological and biochemical assays demonstrated that these proteins (named DabA and DabB for "DABs accumulate bicarbonate") - assemble into a heterodimeric complex that contains a putative β-carbonic anhydrase-like active site and functions as an energy-coupled inorganic carbon (Ci) pump. DAB operons are found in a diverse range of bacteria and archaea. Desmarais et al. 2019 demonstrated that functional DABs are present in the human pathogens, Bacillus anthracis and Vibrio cholerae. They proposed that DABs constitute a class of energized Ci pumps and play a critical role in the metabolism of Ci throughout prokaryotic phyla. Since the uptake of Ci is inhibited by the ionophore CCCP, DAB2 activity may be energetically coupled to a cation gradient, and as DabA2–DabB2 shows pH-independent rescue of carbonic anhydrase-free E. coli, CO2 is probably the transported substrate. Holthuijzen et al 1987 (DOI 10.1007/BF00463489) reported similar findings for Halothiobacillus neapolitanus, and (Menning et al. 2016) got similar results for Hydrogenovibrio crunogenus (Thiomicrospira crunogena). Both DAB operons in Halothiobacillus are required; each having an HCR phenotype when knocked out. A double deletion, which might be expected to have a more severe phenotype, was not constructed.
Example: DabB2/DabA2 of Halothiobacillus neapolitanus (Thiobacillus neapolitanus)
Substrates: hydrogencarbonate, carbon dioxide
Proteins: dabB2 (D0KWS8) - Probable inorganic carbon transporter subunit DabB2 - Halothiobacillus neapolitanus (strain ATCC 23641 / DSM 15147 / CIP 104769 / NCIMB 8539 / c2) (Thiobacillus neapolitanus) - 13 TMS - Membrane / Multi-pass membrane protein; dabA2 (D0KWS7) - Probable inorganic carbon transporter subunit DabA2 - Halothiobacillus neapolitanus (strain ATCC 23641 / DSM 15147 / CIP 104769 / NCIMB 8539 / c2) (Thiobacillus neapolitanus) - 2 TMS

9.A.2.1.3  Putative inorganic carbon, Ci, concentrating system with two components, BaDabB and BaDabA (Desmarais et al. 2019).
Example: DabBA of Bacillus anthracis
Proteins: AAT55267.1 - NADH dehydrogenase, subunit 5 - Bacillus anthracis str. Sterne - 15 TMS; AAT55266.1 - conserved hypothetical protein - Bacillus anthracis str. Sterne - 1 TMS